EC 2.4.2, Pentosyltransferases (SABIO-RK enzyme)
Class: Transferases > Glycosyltransferases > Pentosyltransferases

Reactions measured:
- Diphosphate + GMP <-> Guanine + 5-Phospho-alpha-D-ribose 1-diphosphate
- NAD+ + H2O <-> Nicotinamide + ADPribose
- H2O + L-Glutamine <-> L-Glutamate + NH3
- L-Glutamate + 1-(5'-Phosphoribosyl)-5-amino-4-imidazolecarboxamide + D-erythro-1-(Imidazol-4-yl)glycerol 3-phosphate <-> L-Glutamine + N-(5'-Phospho-D-1'-ribulosylformimino)-5-amino-1-(5''-phospho-D-ribosyl)-4-imidazolecarboxamide
- NH3 + N-(5'-Phospho-D-1'-ribulosylformimino)-5-amino-1-(5''-phospho-D-ribosyl)-4-imidazolecarboxamide <-> 1-(5'-Phosphoribosyl)-5-amino-4-imidazolecarboxamide + D-erythro-1-(Imidazol-4-yl)glycerol 3-phosphate